Organism: Shewanella baltica (strain OS223)

Sub-pathway: D-alanine from L-alanine
Step 1 of 1: Alanine racemase, gene alr (Sbal223_0738), UniProt B8E9P2, EC 5.1.1.1
  L-alanine = D-alanine [RHEA:20249]
  Cofactors: pyridoxal 5'-phosphate
  Function: Catalyzes the interconversion of L-alanine and D-alanine. May also act on other amino acids.
  Evidence for the pathway: by sequence model

Pathway: D-alanine biosynthesis (amino-acid biosynthesis) in Shewanella baltica (strain OS223).
